Reaction: a proteinogenic amino acid + N-terminal L-alpha-amino-acid residue = an aminopeptidase Ey substrate + H2O
Not balanced or not checked.
Compounds:
- a proteinogenic amino acid (MNXM1075; metacycM:Amino-Acids-20), C2H4NO2*, charge 0, SMILES [*][C@H]([NH3+])C(=O)[O-]
- N-terminal L-alpha-amino-acid residue (MNXM729029; chebi:78597), C2H4NO*2, charge 1, SMILES [*]C(=O)[C@H]([*])[NH3+]
- an aminopeptidase Ey substrate (MNXM1089669; metacycM:Aminopeptidase-Ey-Substrates), C4H6N2O2*3, charge 1, SMILES [*]C(=O)[C@H]([*])NC(=O)[C@H]([*])[NH3+]
- H2O (WATER; mnx:WATER), H2O, charge 0, SMILES [H]O[H]

The same reaction in each source database:
- MetaCyc: an aminopeptidase Ey substrate + H2O => a proteinogenic amino acid + a peptide

Names: aminopeptidase Ey
EC numbers: 3.4.11.20 (aminopeptidase Ey)
Source identifiers: MetaCyc 3.4.11.20-RXN
MetaNetX MNXR151106
